Transcription regulation by bZIP transcription factor
Source: PANTHER, through Pathway Commons. Organism: Homo sapiens.
Genes (45): BRF1, BRF2, CFAP20, CREB3L1, CREB3L2, CREB3L3, CREB3L4, CREB5, CREBBP, EP300, GTF2A1, GTF2A1L, GTF2A2, GTF2B, GTF2E1, GTF2E2, GTF2H1, GTF2H3, GTF2H4, MTERF2, POLR2C, POLR2E, POLR2F, POLR2H, POLR2L, PRKAR1A, PRKAR1B, PRKAR2A, PRKAR2B, PSMC3IP, TAF11, TAF12, TAF1C, TAF2, TAF4, TAF6, TAF7, TAF8, TAF9, TAF9B, TBP, TBPL1, TBPL2, TTF1, TTF2
Small molecules (4): 3',5'-cyclic AMP; ATP(4-); CTP(4-); UTP(4-)
Pathway Commons derived these pairs by rule from the database's reactions. Any PMIDs belong to those reactions, and may not test the pair.

Binary relations derived from the pathway's reactions:
3',5'-cyclic AMP affects PRKAR1A, PRKAR1B [PMID 17369818, 18784251]; PRKAR2A, PRKAR2B.
Each of PRKAR1A, PRKAR1B, PRKAR2A, PRKAR2B controls phosphorylation of CREB3L1, CREB3L2, CREB3L3, CREB3L4, CREB5.
ATP(4-) is used to produce 3',5'-cyclic AMP.
CTP(4-) reacts with UTP(4-) [PMID 2944599, 9407024, 16239144, 18079403, 20457598, 22137580 and 4 more].
Found in complexes with one another: BRF1, CREB3L1, CREBBP, GTF2A1, GTF2E1, GTF2H1, POLR2C, PSMC3IP, TAF11 [PMID 2247058, 9159119, 9305922, 9710619].
Found in complexes with one another: BRF2, CREB3L2, EP300, GTF2A1L, GTF2E2, GTF2H3, POLR2E, PSMC3IP, TAF12 [PMID 9159119, 9305922].
Found in complexes with one another: CFAP20, CREB3L3, CREBBP, GTF2A2, GTF2E1, GTF2H4, POLR2F, PSMC3IP, TAF1C [PMID 9159119, 9305922].
Found in complexes with one another: CREB3L4, CREBBP, GTF2A1, GTF2B, GTF2E1, GTF2H1, POLR2H, PSMC3IP, TAF2 [PMID 2247058, 9159119, 9305922, 9710619, 15282305].
Found in complexes with one another: BRF1, CREB5, CREBBP, GTF2A1, GTF2E1, GTF2H1, POLR2L, PSMC3IP, TAF4 [PMID 2247058, 9159119, 9305922].
Found in complexes with one another: MTERF2, POLR2C, PSMC3IP, TAF6.
Found in complexes with one another: POLR2C, PSMC3IP, TAF7, TTF1.
Found in complexes with one another: POLR2C, PSMC3IP, TAF8, TTF2.
Found in complexes with one another: BRF1, CREB3L1, CREBBP, GTF2A1, GTF2E1, GTF2H1, POLR2C, PSMC3IP, TAF9 [PMID 2247058].
Found in complexes with one another: BRF1, CREB3L1, CREBBP, GTF2A1, GTF2E1, GTF2H1, POLR2C, PSMC3IP, TAF9B.
Found in complexes with one another: BRF1, CREB3L1, CREBBP, GTF2A1, GTF2E1, GTF2H1, POLR2C, TAF11, TBP [PMID 2247058, 7729427, 8663456, 8858156, 8890175, 9045704 and 21 more].
Found in complexes with one another: BRF2, CREB3L2, EP300, GTF2A1L, GTF2E2, GTF2H3, POLR2E, TAF12, TBP [PMID 2247058, 7729427, 8663456, 8858156, 8890175, 9045704 and 20 more].
Found in complexes with one another: CFAP20, CREB3L3, EP300, GTF2A2, GTF2E1, GTF2H4, POLR2F, TAF1C, TBP [PMID 2247058, 7801123, 9159119, 9305922, 14681455, 15970593 and 3 more].
Found in complexes with one another: CREB3L4, EP300, GTF2A1, GTF2B, GTF2E2, GTF2H1, POLR2H, TAF2, TBP [PMID 2247058, 9159119, 9305922, 9695952, 9710619, 9836642 and 13 more].
Found in complexes with one another: BRF1, CREB5, EP300, GTF2A1L, GTF2E2, GTF2H1, POLR2L, TAF4, TBP [PMID 2247058, 7729427, 8663456, 8858156, 8890175, 9159119 and 16 more].
Found in complexes with one another: MTERF2, POLR2E, TAF6, TBP [PMID 2247058, 7729427, 8663456, 8858156, 8890175, 9045704 and 16 more].
Found in complexes with one another: POLR2E, TAF7, TBP, TTF1 [PMID 2247058, 7729427, 8663456, 8858156, 8890175, 9603525 and 12 more].
Found in complexes with one another: POLR2E, TAF8, TBP, TTF2 [PMID 9695952, 12237304, 14681455, 16531235, 19308322, 23292512 and 4 more].
Found in complexes with one another: BRF1, CREB3L1, EP300, GTF2A1L, GTF2E2, GTF2H3, POLR2C, TAF9, TBP [PMID 2247058, 7729427, 8663456, 8858156, 8890175, 9045704 and 18 more].
Found in complexes with one another: BRF2, CREB3L1, EP300, GTF2A1L, GTF2E2, GTF2H3, POLR2C, TAF9B, TBP [PMID 15899866].
Found in complexes with one another: BRF1, CREB3L1, CREBBP, GTF2A1, GTF2E1, GTF2H1, POLR2C, TAF11, TBPL1.
Found in complexes with one another: BRF2, CREB3L2, EP300, GTF2A1L, GTF2E2, GTF2H3, POLR2E, TAF12, TBPL1.
Found in complexes with one another: CFAP20, CREB3L3, GTF2A2, GTF2E2, GTF2H4, POLR2F, TAF1C, TBPL1 [PMID 9159119, 9305922].
Found in complexes with one another: CREB3L4, GTF2A1L, GTF2B, GTF2H3, POLR2H, TAF2, TBPL1 [PMID 9159119, 9305922, 9710619].
Found in complexes with one another: BRF1, CREB5, GTF2A2, GTF2H1, POLR2L, TAF4, TBPL1 [PMID 2247058].
Found in complexes with one another: MTERF2, POLR2F, TAF6, TBPL1.
Found in complexes with one another: POLR2F, TAF7, TBPL1, TTF1.
Found in complexes with one another: POLR2F, TAF8, TBPL1, TTF2.
Found in complexes with one another: BRF1, CREB3L1, GTF2A1, GTF2H1, POLR2E, TAF9, TBPL1 [PMID 9159119, 9305922].
Found in complexes with one another: BRF2, CREB3L1, GTF2A2, GTF2H3, POLR2E, TAF9B, TBPL1.
Found in complexes with one another: BRF1, CREB3L1, CREBBP, GTF2A1, GTF2E1, GTF2H1, POLR2C, TAF11, TBPL2.
Found in complexes with one another: BRF2, CREB3L2, EP300, GTF2A1L, GTF2E2, GTF2H3, POLR2E, TAF12, TBPL2.
Found in complexes with one another: CFAP20, CREB3L3, GTF2A2, GTF2H4, POLR2F, TAF1C, TBPL2.
Found in complexes with one another: CREB3L4, GTF2A2, GTF2B, GTF2H4, POLR2H, TAF2, TBPL2 [PMID 2247058, 9159119, 9305922].
Found in complexes with one another: BRF2, CREB5, GTF2H3, POLR2L, TAF4, TBPL2 [PMID 9159119, 9305922].
Found in complexes with one another: MTERF2, POLR2H, TAF6, TBPL2.
Found in complexes with one another: POLR2H, TAF7, TBPL2, TTF1.
Found in complexes with one another: POLR2H, TAF8, TBPL2, TTF2.
Found in complexes with one another: BRF1, CREB3L1, GTF2A1, GTF2H1, POLR2F, TAF9, TBPL2 [PMID 9159119, 9305922].
Found in complexes with one another: BRF2, CREB3L2, GTF2A1L, GTF2H3, POLR2F, TAF9B, TBPL2 [PMID 9159119, 9305922].
Found in complexes with one another: BRF2, CREB3L2, CREBBP, GTF2A1L, GTF2E2, GTF2H3, POLR2E, TAF12 [PMID 9710619].
Found in complexes with one another: BRF1, CREB3L1, CREBBP, GTF2A1, GTF2E1, GTF2H1, POLR2E, TAF6 [PMID 2247058, 9159119, 9305922].
Found in complexes with one another: BRF1, CREB3L1, CREBBP, GTF2A1, GTF2E1, GTF2H1, POLR2H, TAF7 [PMID 2247058].
Found in complexes with one another: BRF1, CREB3L1, CREBBP, GTF2A1, GTF2E1, GTF2H1, POLR2L, TAF8.
Found in complexes with one another: BRF2, CREB3L2, EP300, GTF2A1L, GTF2E2, GTF2H3, POLR2C, TAF11.
Found in complexes with one another: BRF2, CREB3L2, EP300, GTF2A1L, GTF2E2, GTF2H3, POLR2H, TAF6.
Found in complexes with one another: BRF2, CREB3L2, EP300, GTF2A1L, GTF2E2, GTF2H3, POLR2L, TAF7.
Found in complexes with one another: BRF2, CREB3L2, EP300, GTF2A1L, GTF2E2, GTF2H3, TAF8.
Found in complexes with one another: BRF2, CREB3L2, GTF2A1L, GTF2E1, GTF2H3, POLR2C, TAF12 [PMID 9159119, 9305922].
Found in complexes with one another: CFAP20, CREB3L3, GTF2A2, GTF2H4, POLR2C, TAF1C [PMID 9159119, 9305922].
Found in complexes with one another: CREB3L4, GTF2B, POLR2C, TAF2 [PMID 9159119, 9305922, 15282305].
Found in complexes with one another: BRF1, CREB5, GTF2H4, POLR2C, TAF4.
Found in complexes with one another: CFAP20, CREB3L3, GTF2A1, GTF2H4, POLR2E, TAF11 [PMID 9159119, 9305922].
Found in complexes with one another: CREB3L4, GTF2A1, GTF2B, GTF2H1, POLR2E, TAF1C [PMID 9159119, 9305922, 15282305].
Found in complexes with one another: BRF1, CREB5, POLR2E, TAF2.
Found in complexes with one another: CFAP20, CREB3L1, POLR2E, TAF4.
Found in complexes with one another: CREB3L4, GTF2A2, GTF2B, POLR2F, TAF11 [PMID 2247058, 9159119, 9305922, 15282305].
Found in complexes with one another: BRF1, CREB5, GTF2A1, GTF2H1, POLR2F, TAF12 [PMID 2247058].
Found in complexes with one another: BRF2, CREB3L1, POLR2F, TAF2.
Found in complexes with one another: CREB3L1, GTF2B, POLR2F, TAF4 [PMID 2247058].
Found in complexes with one another: CFAP20, CREB3L3, GTF2A1L, GTF2H1, POLR2H, TAF11.
Found in complexes with one another: BRF2, CREB5, GTF2A2, GTF2H4, POLR2H, TAF12 [PMID 2247058].
Found in complexes with one another: BRF1, CREB3L1, GTF2A1L, GTF2H3, POLR2H, TAF1C.
Found in complexes with one another: CREB3L2, POLR2H, TAF4.
Found in complexes with one another: BRF2, CREB3L1, GTF2A2, GTF2H4, POLR2H, TAF9 [PMID 2247058].
Found in complexes with one another: CFAP20, CREB3L2, GTF2H4, POLR2H, TAF9B.
Found in complexes with one another: CFAP20, CREB3L3, GTF2A1L, GTF2H4, POLR2L, TAF11 [PMID 9159119, 9305922].
Found in complexes with one another: CREB3L4, GTF2B, POLR2L, TAF12 [PMID 2247058, 9159119, 9305922, 15282305].
Found in complexes with one another: MTERF2, POLR2L, TAF1C.
Found in complexes with one another: POLR2L, TAF2, TTF1.
Found in complexes with one another: POLR2L, TAF6, TTF2.
Found in complexes with one another: CFAP20, CREB3L2, POLR2L, TAF9.
Found in complexes with one another: CREB3L2, GTF2B, POLR2L, TAF9B.
Found in complexes with one another: BRF2, CREB3L2, GTF2A1, GTF2H3, TAF1C.
Found in complexes with one another: BRF1, CREB3L2, GTF2A2, GTF2H1, TAF6 [PMID 2247058].
Found in complexes with one another: CFAP20, CREB3L3, GTF2A2, GTF2H4, TAF7 [PMID 2247058].
Found in complexes with one another: CFAP20, CREB3L3, GTF2A2, GTF2H4, TAF8.
Found in complexes with one another: BRF2, CREB3L3, GTF2H1, TAF12.
Found in complexes with one another: CFAP20, CREB3L3, GTF2H3, TAF12.
Found in complexes with one another: CFAP20, CREB3L3, GTF2H4, TAF6.
Found in complexes with one another: BRF1, CREB3L3, TAF2.
Found in complexes with one another: BRF1, CREB3L4, TAF4.
Found in complexes with one another: BRF2, CREB3L4, TAF6.
Found in complexes with one another: CFAP20, CREB3L4, TAF2.
Found in complexes with one another: CFAP20, CREB5, TAF11.
Found in complexes with one another: CREB3L3, GTF2B, TAF6 [PMID 2247058].
Found in complexes with one another: CREB5, GTF2B, TAF7 [PMID 2247058].
Found in complexes with one another: CREB3L4, GTF2B, TAF8.
Found in complexes with one another: CREB3L3, GTF2B, TAF9 [PMID 2247058].
Found in complexes with one another: CREB3L1, TAF12.
Found in complexes with one another: CREB3L2, TAF2.
Found in complexes with one another: CREB3L3, TAF4.
Found in complexes with one another: CREB3L3, TAF9B.
Found in complexes with one another: CREB3L4, TAF7.
Found in complexes with one another: CREB3L4, TAF9.
Found in complexes with one another: CREB3L4, TAF9B.
Found in complexes with one another: CREB5, TAF1C.
Found in complexes with one another: CREB5, TAF6.
Found in complexes with one another: CREB5, TAF8.
Found in complexes with one another: CREB5, TAF9.
Found in complexes with one another: CREB5, TAF9B.
Found in complexes with one another: MTERF2, TAF11.
Found in complexes with one another: TAF11, TTF1.
Found in complexes with one another: TAF11, TTF2.
Found in complexes with one another: MTERF2, TAF12.
Found in complexes with one another: TAF12, TTF1.
Found in complexes with one another: TAF12, TTF2.
Found in complexes with one another: TAF1C, TTF1.
Found in complexes with one another: TAF1C, TTF2.
Found in complexes with one another: MTERF2, TAF2.
Found in complexes with one another: TAF2, TTF2.
Found in complexes with one another: MTERF2, TAF4.
Found in complexes with one another: TAF4, TTF1.
Found in complexes with one another: TAF4, TTF2.
Found in complexes with one another: TAF6, TTF1.
Found in complexes with one another: MTERF2, TAF7.
Found in complexes with one another: TAF7, TTF2.
Found in complexes with one another: MTERF2, TAF8.
Found in complexes with one another: TAF8, TTF1.
Found in complexes with one another: MTERF2, TAF9.
Found in complexes with one another: TAF9, TTF1.
Found in complexes with one another: TAF9, TTF2.
Found in complexes with one another: MTERF2, TAF9B.
Found in complexes with one another: TAF9B, TTF1.
Found in complexes with one another: TAF9B, TTF2.